3-Acetamidopropanal (cpd19440) in ModelSEED biochemistry

formula C5H9NO2, charge 0, mass 115.0; SMILES CC(=O)NCCC=O; InChIKey ARJPPNFIEQKVBB-UHFFFAOYSA-N

Synonyms: N-(3-oxopropyl)acetamide

KEGG C18170; MetaCyc CPD-10687; ChEBI 30322

Formed in:
- H2O + O2 + N1-Acetylspermidine => H2O2 + Putrescine + 3-Acetamidopropanal (rxn15944, EC 1.5.3.13, 1.5.3.17)
- H2O + O2 + N1,N12-Diacetylspermine => H2O2 + N1-Acetylspermidine + 3-Acetamidopropanal (rxn20933, EC 1.5.3.13)
- H2O + O2 + N1-Acetylspermine => H2O2 + Spermidine + 3-Acetamidopropanal (rxn39432, EC 1.5.3.17)